Possible Homo sapiens genes, matched automatically to the figure's text: SST, GAL3ST1, SLC35A1, CASZ1, CST12P, SSTR2, GNAO1, GNAI1, GNAI2, GNAI3, GNAT1, GNAT2, GNAT3, GNAZ, GNAQ, GNA11, GNA14, GNA15, MAPK1, MAPK3, MAPK11, MAPK12, MAPK13, MAPK14, MAPK8, MAPK9, MAPK10, EPHB2, PRKAR1A, PRKAR1B, PRKAR2A, PRKAR2B, PRKACA, PRKACB, PRKACG

Caption: Schematic diagram shows the ligand–receptor interaction of SST/CST and SSTR2 in chicken adipocytes. Both SST and CST can activate SSTR2 expressed on the adipocyte membrane. The coupling of SSTR2 and Gi protein inhibits the cAMP/PKA signaling pathway to produce anti-lipolytic effects. The coupling of SSTR2 and Gi/Gq protein stimulates the MAPK/ERK signaling pathway to promote adipocyte proliferation.
Paper: SSTR2 Mediates the Inhibitory Effect of SST/CST on Lipolysis in Chicken Adipose Tissue. Xiao Zhang, et al. Animals (Basel). 2024 Apr;14(7):1034. PMC11010918, F7
Pathway figure: SSTR2 Mediates the Inhibitory Effect of SST/CST on Lipolysis in Chicken Adipose Tissue
